A biochemical reaction

Equation:
2 Glutathione + 15(S)-HPETE <=> Glutathione disulfide + (15S)-15-Hydroxy-5,8,11-cis-13-trans-eicosatetraenoate + H2O

Compounds:
  H2O (C00001, H2O)
  Glutathione (C00051, C10H17N3O6S)
  Glutathione disulfide (C00127, C20H32N6O12S2)
  (15S)-15-Hydroxy-5,8,11-cis-13-trans-eicosatetraenoate (C04742, C20H32O3)
  15(S)-HPETE (C05966, C20H32O4)

Substrate-product pairs:
  Glutathione / Glutathione disulfide (RC00011)
  (15S)-15-Hydroxy-5,8,11-cis-13-trans-eicosatetraenoate / 15(S)-HPETE (RC00982)

Pathways:
  Arachidonic acid metabolism (map00590)
  Metabolic pathways (map01100)

Name of this reaction: glutathione: 15-HPETE oxidoreductase
KEGG reaction R07035

Enzymes:
  phospholipid-hydroperoxide glutathione peroxidase (EC 1.11.1.12)

Orthologs:
  phospholipid-hydroperoxide glutathione peroxidase (GPX4, K05361): human GPX4

References:
  Li C et al. Activation of Glutathione Peroxidase 4 as a Novel Anti-inflammatory Strategy. Front Pharmacol 9:1120 (2018) PMID:30337875
